GMP biosynthesis in Shigella flexneri

Class: Purine metabolism

Sub-pathway: GMP from XMP (L-Gln route)
Step 1 of 1: GMP synthase [glutamine-hydrolyzing], gene guaA (SF2553), UniProt Q83QL1, EC 6.3.5.2
  XMP + L-glutamine + ATP + H2O = GMP + L-glutamate + AMP + diphosphate + 2 H(+) [RHEA:11680]
  Function: Catalyzes the synthesis of GMP from XMP.
  Evidence for the pathway: by sequence model
